Organism: Escherichia coli K-12 MG1655
EC: 1.8.4.11
General function: Involved in oxidoreductase activity, acting on a sulfur group of donors, disulfide as acceptor
Specific function: Could have an important function as a repair enzyme for proteins that have been inactivated by oxidation. Catalyzes the reversible oxidation-reduction of methionine sulfoxide in proteins to methionine

Reactions:
Peptide-L-methionine + Thioredoxin disulfide + Water + L-Methionine <=> Peptide-L-methionine (S)-S-oxide + Thioredoxin + L-methionine (S)-S-oxide
Methionine sulfoxide + Reduced Thioredoxin => Water + L-Methionine + Oxidized Thioredoxin
Peptide-L-methionine + thioredoxin disulfide + Water => peptide-L-methionine (S)-S-oxide + thioredoxin
L-Methionine + thioredoxin disulfide + Water => L-methionine (S)-S-oxide + thioredoxin

Metabolites:
L-Methionine; L-methionine (S)-S-oxide; L-Methionine-(S)-S-oxide; Methionine sulfoxide; Water

Gene Ontology:
Function: catalytic activity; oxidoreductase activity; oxidoreductase activity, acting on a sulfur group of donors; oxidoreductase activity, acting on a sulfur group of donors, disulfide as acceptor
Process: macromolecule metabolic process; metabolic process; oxidation reduction; protein metabolic process

References:
PMID 9278503, PMID 10964927, PMID 7610040, PMID 16738553, PMID 1386361, PMID 11080639

Protein: Peptide methionine sulfoxide reductase msrA (msrA, b4219, UniProt P0A744); also called Protein-methionine-S-oxide reductase, Peptide-methionine (S)-S-oxide reductase, Peptide Met(O) reductase